Regulon: envY regulon
Species: Escherichia coli str. K-12 substr. MG1655
Database: Abasy Atlas
Regulator gene: b0566, DNA-binding transcriptional activator EnvY

Activated targets (2):
- ompF (b0929), OmpF: strong evidence
- ompC (b2215), OmpC: strong evidence
